One subsystem of OptFlux repository model iJK849, a genome-scale metabolic model of an organism that the file does not name: 2 reactions.

1. FACID
   510mthf + H2O -> facid + H+  (mitochondrion)

2. FTHFS
   fthf + 5-Amino-1-(5-Phospho-D-ribosyl)imidazole-4-carboxamide <-> faicar + thf  (cytosol)

Subsystem: One carbon pool by folate